MNXR192542: (R)-Prunasin beta-D-glucohydrolase

Reaction: (R)-mandelonitrile + beta-D-glucose = (R)-prunasin + H2O
Mass and charge balanced.
Compounds:
- (R)-mandelonitrile (MNXM1106179; chebi:18450), C8H7NO, charge 0, SMILES N#C[C@H](O)C1=CC=CC=C1
- beta-D-glucose (MNXM1364060; chebi:15903), C6H12O6, charge 0, SMILES OC[C@H]1O[C@@H](O)[C@H](O)[C@@H](O)[C@@H]1O
- (R)-prunasin (MNXM731718; chebi:17396), C14H17NO6, charge 0, SMILES N#C[C@H](O[C@@H]1O[C@H](CO)[C@@H](O)[C@H](O)[C@H]1O)C1=CC=CC=C1
- H2O (WATER; mnx:WATER), H2O, charge 0, SMILES [H]O[H]
EC numbers: 3.2.1.118 (prunasin beta-glucosidase)

The same reaction in each source database:
- ModelSEED rxn15342 ((R)-Prunasin beta-D-glucohydrolase; R02558): H2O + (R)-Prunasin = beta-D-Glucose + Mandelonitrile
